Regulation of receptor-mediated endocytosis by CRL pathways
A CULLINary ride across the secretory pathway: more than just secretion. Albert Lu, et al. Trends Cell Biol. ;24(7):389-399. PMC4074570, F3

Regulation of receptor-mediated endocytosis by CRL pathways. (A) Upon IFNα stimulation, the type I IFN receptor subunit IFNαR1 is phosphorylated and downstream signaling occurs []. Phosphorylated-IFNαR1 interacts with β-TrCP2, which targets it to an SCF-mediated ubiquitylation pathway []. Ubiquitylated type I IFN receptor undergoes endocytosis and, ultimately, lysosomal degradation. (B) In C. elegans, the GLR-1 subunit of AMPA-type glutamate receptors (AMPARs) undergoes clathrin-mediated endocytosis upon ubiquitylation by a CUL3KEL8pathway []. It is unclear whether upon glutamate stimulation, AMPAR signaling leads to plasma membrane translocation of the CUL3-neddylating enzyme DCNL3 (red question mark). Once at the plasma membrane, DCNL3 mediates neddylation of CUL3 complexes (i.e. CUL3KEL8) [], thus enhancing ubiquitylation of corresponding substrates (i.e. GLR-1).

Automatic matches of the figure's words to Caenorhabditis elegans gene names (unchecked): cul-1, skp-1, rbx-1, glr-1, cul-3
Automatic matches of the figure's words to Homo sapiens gene names (unchecked): IFNE, CUL1, SKP1, RBX1, CUL3, IFNAR1
Automatic matches of the figure's words to Mus musculus gene names (unchecked): Ifne, Cul1, Skp1, Rbx1, Cul3, Ifnar1
